# LGALS9 (galectin 9)

Organism: Homo sapiens
Source: CollecTRI2
Regulator class: candidate transcription cofactor
Content: signed links from curated resources and from text mining of abstracts (ExTRI2); counts in brackets are statements of an increase or a decrease

Activated targets (61):
- AKT1 (AKT serine/threonine kinase 1): ExTRI2; PMID 38141929
- ATXN1 (ataxin 1): ExTRI2; PMID 37006235
- BAX (BCL2 associated X, apoptosis regulator): ExTRI2 (2 up, 0 down); PMID 30607153, 34760009
- CASP3 (caspase 3): ExTRI2 (2 up, 0 down); PMID 28586026, 37500141
- CASP7 (caspase 7): ExTRI2; PMID 28656219
- CASP9 (caspase 9): ExTRI2; PMID 28586026
- CCL2 (C-C motif chemokine ligand 2): ExTRI2 (6 up, 0 down); PMID 33842457, 36672263, 29942305, 29732570
- CCL22 (C-C motif chemokine ligand 22): ExTRI2; PMID 29732570
- CCL5 (C-C motif chemokine ligand 5): ExTRI2; PMID 33923930
- CD274 (CD274 molecule): ExTRI2; PMID 34944985, 34195077
- CD40 (CD40 molecule): ExTRI2 (2 up, 0 down); PMID 16394641, 16116184
- CD80 (CD80 molecule): ExTRI2 (2 up, 0 down); PMID 16394641, 16116184
- CD83 (CD83 molecule): ExTRI2 (2 up, 0 down); PMID 16394641, 16116184
- CD86 (CD86 molecule): ExTRI2 (2 up, 0 down); PMID 16394641, 16116184
- CDH1 (cadherin 1): ExTRI2; PMID 24976296
- CEBPB (CCAAT enhancer binding protein beta): ExTRI2; PMID 19335620
- CLEC1B (C-type lectin domain family 1 member B): ExTRI2 (2 up, 0 down); PMID 34936188
- CPT1A (carnitine palmitoyltransferase 1A): ExTRI2; PMID 38022614
- CTNNB1 (catenin beta 1): ExTRI2; PMID 37220607
- CXCL8 (C-X-C motif chemokine ligand 8): ExTRI2 (3 up, 0 down); PMID 28586026, 35378763, 37127426
- CXCR4 (C-X-C motif chemokine receptor 4): ExTRI2; PMID 35643073
- CYCS (cytochrome c, somatic): ExTRI2 (2 up, 0 down); PMID 29387226, 26260906
- DDR1 (discoidin domain receptor tyrosine kinase 1): ExTRI2; PMID 33907832
- EIF2S2 (eukaryotic translation initiation factor 2 subunit beta): ExTRI2; PMID 35378763
- EIF2S3 (eukaryotic translation initiation factor 2 subunit gamma): ExTRI2; PMID 37127426
- EPHA10 (EPH receptor A10): ExTRI2; PMID 33907832
- FGF2 (fibroblast growth factor 2): ExTRI2; PMID 29732570
- FOXP3 (forkhead box P3): ExTRI2, GOA (4 up, 0 down); PMID 29978574, 25148018, 32485469, 25065622
- G6PD (glucose-6-phosphate dehydrogenase): ExTRI2; PMID 38022614
- HAVCR2 (hepatitis A virus cellular receptor 2): ExTRI2 (11 up, 4 down); PMID 23967307, 23866914, 34439744, 21146220, 21717191, 28865412, 31034608, 35857445 and 10 more
- HK2 (hexokinase 2): ExTRI2; PMID 38022614
- ICAM1 (intercellular adhesion molecule 1): ExTRI2 (2 up, 0 down); PMID 16394641, 16116184
- ID1 (inhibitor of DNA binding 1): ExTRI2; PMID 20206131
- IDO1 (indoleamine 2,3-dioxygenase 1): ExTRI2 (4 up, 0 down); PMID 25886742
- IL10 (interleukin 10): ExTRI2 (5 up, 1 down); PMID 29978574, 28466780, 23735749, 34137463, 27394439, 23121677
- IL1A (interleukin 1 alpha): ExTRI2; PMID 19335620
- IL1B (interleukin 1 beta): ExTRI2 (5 up, 0 down); PMID 19335620, 32632113, 30729555, 23180819
- IL2 (interleukin 2): ExTRI2 (3 up, 1 down); PMID 28393295, 30842775, 32345786, 27394439
- IL22 (interleukin 22): ExTRI2; PMID 32345786
- IL2RA (interleukin 2 receptor subunit alpha): ExTRI2; PMID 37006235
- IL4 (interleukin 4): ExTRI2 (3 up, 0 down); PMID 33112295, 27394439
- IL6 (interleukin 6): ExTRI2 (8 up, 1 down); PMID 32632113, 36672263, 30729555, 33923930, 35378763, 27394439, 30594639
- ITGAL (integrin subunit alpha L): ExTRI2; PMID 35643073
- KRT18 (keratin 18): ExTRI2 (7 up, 0 down); PMID 26717877, 33907832, 28586026, 29387226, 26797414, 26260906, 28656219
- MAFB (MAF bZIP transcription factor B): ExTRI2; PMID 38141929
- MRC1 (mannose receptor C-type 1): ExTRI2; PMID 27455380
- MTOR (mechanistic target of rapamycin kinase): ExTRI2; PMID 38141929
- NLRC4 (NLR family CARD domain containing 4): ExTRI2 (3 up, 0 down); PMID 35216164
- P4HB (prolyl 4-hydroxylase subunit beta): ExTRI2; PMID 28810662
- PADI4 (peptidyl arginine deiminase 4): ExTRI2 (3 up, 0 down); PMID 31430907
- PFKFB3 (6-phosphofructo-2-kinase/fructose-2,6-biphosphatase 3): ExTRI2; PMID 38022614
- S100A4 (S100 calcium binding protein A4): ExTRI2; PMID 35605245
- SLC2A1 (solute carrier family 2 member 1): ExTRI2; PMID 38022614, 32205423
- SMAD2 (SMAD family member 2): ExTRI2; PMID 19442617
- SYK (spleen associated tyrosine kinase): ExTRI2; PMID 34936188
- TGFB1 (transforming growth factor beta 1): ExTRI2 (2 up, 0 down); PMID 29978574, 26663989
- TIMD4 (T cell immunoglobulin and mucin domain containing 4): ExTRI2; PMID 21426359
- TNF (tumor necrosis factor): ExTRI2 (5 up, 0 down); PMID 27330157, 30729555, 27394439, 32345786, 30842775
- TNFRSF8 (TNF receptor superfamily member 8): ExTRI2; PMID 27394439
- TP53 (tumor protein p53): ExTRI2; PMID 26797414
- ZAP70 (zeta chain of T cell receptor associated protein kinase 70): ExTRI2; PMID 33310773

Repressed targets (23):
- NOTCH1 (notch receptor 1): ExTRI2; PMID 31756785
- IL12B (interleukin 12B): ExTRI2 (0 up, 3 down); PMID 28103502, 23967307, 28466780, 32485469
- FLT4 (fms related receptor tyrosine kinase 4): ExTRI2; PMID 26717877
- IL17A (interleukin 17A): ExTRI2 (3 up, 3 down); PMID 26663989, 33112295, 35378763, 27394439, 37127426, 25091272
- GZMB (granzyme B): ExTRI2 (0 up, 2 down); PMID 35874664, 33559190
- FN1 (fibronectin 1): ExTRI2; PMID 24976296
- CDH2 (cadherin 2): ExTRI2; PMID 24976296
- CDKN1A (cyclin dependent kinase inhibitor 1A): ExTRI2 (1 up, 1 down); PMID 23339460, 22438246
- IFNG (interferon gamma): ExTRI2 (10 up, 9 down); PMID 31732662, 28393295, 28528914, 37006235, 28466780, 23242525, 22323453, 23735749 and 11 more
- TWIST1 (twist family bHLH transcription factor 1): ExTRI2; PMID 24976296
- FGFR3 (fibroblast growth factor receptor 3): ExTRI2; PMID 26260906
- BCL2 (BCL2 apoptosis regulator): ExTRI2 (1 up, 1 down); PMID 30607153, 34760009
- KLRG1 (killer cell lectin like receptor G1): ExTRI2; PMID 37006235
- EOMES (eomesodermin): ExTRI2; PMID 31756785
- CDKN1B (cyclin dependent kinase inhibitor 1B): ExTRI2; PMID 23339460
- CD69 (CD69 molecule): ExTRI2 (1 up, 1 down); PMID 34439744, 37006235, 35874664
- IL21 (interleukin 21): ExTRI2 (0 up, 2 down); PMID 23818845, 28772217
- EGFR (epidermal growth factor receptor): ExTRI2 (0 up, 2 down); PMID 29387226, 26260906
- SNAI1 (snail family transcriptional repressor 1): ExTRI2; PMID 24976296
- IGF1R (insulin like growth factor 1 receptor): ExTRI2 (0 up, 2 down); PMID 26717877, 26260906
- SELL (selectin L): ExTRI2; PMID 34847625
- MET (MET proto-oncogene, receptor tyrosine kinase): ExTRI2; PMID 26260906
- SNAI2 (snail family transcriptional repressor 2): ExTRI2; PMID 24976296

Targets with no sign in the literature, given a positive sign by the database's default rules (19):
- MPO (myeloperoxidase): ExTRI2; PMID 31430907
- FASLG (Fas ligand): ExTRI2; PMID 34439744
- SLC2A2 (solute carrier family 2 member 2): ExTRI2; PMID 37884694
- PRDX2 (peroxiredoxin 2): ExTRI2; PMID 34521981
- MMP9 (matrix metallopeptidase 9): ExTRI2; PMID 31430907
- MIR1237 (microRNA 1237): ExTRI2; PMID 33907832
- TNFRSF9 (TNF receptor superfamily member 9): ExTRI2; PMID 27330157
- MIR1246 (microRNA 1246): ExTRI2; PMID 33907832
- IFNA1 (interferon alpha 1): ExTRI2; PMID 30185417
- SELP (selectin P): ExTRI2; PMID 34936188
- CD44 (CD44 molecule (IN blood group)): ExTRI2; PMID 17446336
- PRDM1 (PR/SET domain 1): ExTRI2; PMID 32205423
- SELE (selectin E): ExTRI2; PMID 19538882, 18401566
- KLRK1 (killer cell lectin like receptor K1): ExTRI2; PMID 34439744
- IL23A (interleukin 23 subunit alpha): ExTRI2; PMID 23967307
- PMAIP1 (phorbol-12-myristate-13-acetate-induced protein 1): ExTRI2; PMID 20571063
- PDCD1 (programmed cell death 1): ExTRI2; PMID 34944985
- ENO1 (enolase 1): ExTRI2; PMID 31430907
- MIR15B (microRNA 15b): ExTRI2; PMID 33907832
